A mathematical model
Converted automatically from a diagram. The converter did not recognize some arrows, so a reaction below may stand for an inhibition or another kind of link.

Compartments: 
  Mitochondrial matrix (size 1); Protein (size 1); 
  Cytosol (size 1); default (size 1)

Species
- NDPK [default]: symbol species_0; initial 0; EC 2.7.4.6. Nucleoside diphosphate kinase
- LDHB [default]: symbol species_1; initial 0; UniProt P07195 LDHB
- SUCLG2 [default]: symbol species_2; initial 0; UniProt Q96I99 SUCLG2
- LDH1 [default]: symbol species_3; initial 0; EC 1.1.1.27. AKA LDH-1 lactate dehydrogenase 1, 4H; expressed in heart, red blood cells (RBC), brain)
- LDHB [default]: symbol species_4; initial 0; UniProt P07195 LDHB
- succinate [
  Mitochondrial matrix]: symbol species_5; initial 0; CHEBI:30031
- 3-HYDROXYPROPIONATE [default]: symbol species_6; initial 0
- LDHB [default]: symbol species_7; initial 0; UniProt P07195 LDHB
- SUCLG1 [default]: symbol species_8; initial 0; UniProt P53597 SUCLG1. Succinate-CoA ligase alpha-subunit
- SUCLG1 [default]: symbol species_9; initial 0; UniProt P53597 SUCLG1
- LDHB [default]: symbol species_10; initial 0; UniProt P07195 LDHB
- methylcitrate [default]: symbol species_11; initial 0. a.k.a. 2-methylcitric acid
- c9a67 [default]: symbol species_12; initial 0
- ADP-forming (A-SCS) [default]: symbol species_13; initial 0; EC 6.2.1.5. SCS (succinyl-CoA syntethase) For more info see: https://en.wikipedia.org/wiki/Succinyl_coenzyme_A_synthetase
- SUCCINYL CARNITINE
ESTER (C4DC) [default]: symbol species_14; initial 0
- LDHA [default]: symbol species_15; initial 0; UniProt P00338 LDHA
- GTP [
  Mitochondrial matrix]: symbol species_16; initial 0; CHEBI:15996
- ADP [default]: symbol species_17; initial 0; CHEBI:16761
- Alanine [
  Mitochondrial matrix]: symbol species_18; initial 0; CHEBI:16977
- LDHB [default]: symbol species_19; initial 0; UniProt P07195 LDHB
- Methylmalonyl-CoA [default]: symbol species_20; initial 0; HMDB HMDB0001269
- LDH [
  Cytosol]: symbol species_21; initial 0; EC 1.1.1.27. AKA LDH lactate dehydrogenase
- d8242 [default]: symbol species_22; initial 0
- 2-oxoglutaric aciduria:
'DOOR syndrome" [default]: symbol species_23; initial 0; OMIM:2030740. DISEASE
- cf198 [default]: symbol species_24; initial 0
- cab2b [
  Mitochondrial matrix]: symbol species_25; initial 0
- E3-subunit [default]: symbol species_26; initial 0; UniProt O00330 PDHX
- LDHC [
  Cytosol]: symbol species_27; initial 0; UniProt P07864 LDHC. AKA lactate dehydrogenase C; expressed in testes.
- alpha-ketoglutarate [
  Mitochondrial matrix]: symbol species_28; initial 0; CHEBI:16810
- Acetyl-CoA [
  Mitochondrial matrix]: symbol species_29; initial 0
- SUCLG1 [default]: symbol species_30; initial 0; UniProt P53597 SUCLG1
- LDHA [default]: symbol species_31; initial 0; UniProt P00338 LDHA
- aab26 [default]: symbol species_32; initial 0
- LDH3 [default]: symbol species_33; initial 0; EC 1.1.1.27. AKA LDH-3 lactate dehydrogenase 3 (2H2M); expressed in lungs
- LDH2 [default]: symbol species_34; initial 0; EC 1.1.1.27. AKA LDH-2 lactate dehydrogenase 2 (3H1M); expressed in reticuloendohelial system
- ATP [default]: symbol species_35; initial 0; CHEBI:15422
- METHYLMALONYL CARNITINE 
ESTER (C4DC) [default]: symbol species_36; initial 0; HMDB HMDB0062785
- LDHA [default]: symbol species_37; initial 0; UniProt P00338 LDHA
- d749c [default]: symbol species_38; initial 0
- mtDNA synthesis [default]: symbol species_39; initial 0
- GDP [
  Mitochondrial matrix]: symbol species_40; initial 0; CHEBI:17552
- LDHB [default]: symbol species_41; initial 0; UniProt P07195 LDHB
- ALT [
  Mitochondrial matrix]: symbol species_42; initial 0; UniProt P24298 GPT. AKA alanine aminotransferase
- 2-KGD complex [default]: symbol species_43; initial 0; UniProt Q1B4V6 kgd. Composed of 3 subunits "Homodimer. The 2-oxoglutarate dehydrogenase (ODH) complex contains multiple copies of three enzymatic components: 2-oxoglutarate dehydrogenase (E1), dihydrolipoamide succinyltransferase (E2) and lipoamide dehydrogenase (E3) (By similarity)." [https://www.uniprot.org/uniprot/Q1B4V6]
- LDHA [default]: symbol species_44; initial 0; UniProt P00338 LDHA
- LDHA [default]: symbol species_45; initial 0; UniProt P00338 LDHA
- FH [
  Mitochondrial matrix]: symbol species_46; initial 0; GeneID 2271. Fumarate hydratase
- (S)-malate [
  Mitochondrial matrix]: symbol species_47; initial 0. Not in original drawing, adapted from https://www.wikipathways.org/index.php/Pathway:WP78
- NDPK [default]: symbol species_48; initial 0; EC 2.7.4.6. Nucleoside diphosphate kinase
- E2-subunit [default]: symbol species_49; initial 0; UniProt P36957 DLST
- LDHB [default]: symbol species_50; initial 0; UniProt P07195 LDHB
- a7cc5 [default]: symbol species_51; initial 0
- lactate [
  Cytosol]: symbol species_52; initial 0; CHEBI:24996
- bafa6 [default]: symbol species_53; initial 0
- citrate [
  Mitochondrial matrix]: symbol species_54; initial 0; CHEBI:133748
- SUCLG2 [default]: symbol species_55; initial 0; UniProt Q96I99 SUCLG2
- Alanine [
  Cytosol]: symbol species_56; initial 0; CHEBI:16977
- METHYLMALONIC 
ACID [default]: symbol species_57; initial 0; CHEBI:30860
- pyruvate [
  Cytosol]: symbol species_58; initial 0; CHEBI:15361
- ADP-forming (A-SCS) [default]: symbol species_59; initial 0; EC 6.2.1.5. SCS (succinyl-CoA syntethase) For more info see: https://en.wikipedia.org/wiki/Succinyl_coenzyme_A_synthetase
- GDP-forming(G-SCS) [default]: symbol species_60; initial 0; EC 6.2.1.4. SCS (succinyl-CoA syntethase) For more info see: https://en.wikipedia.org/wiki/Succinyl_coenzyme_A_synthetase
- d8c56 [default]: symbol species_61; initial 0
- GDP-forming(G-SCS) [default]: symbol species_62; initial 0; EC 6.2.1.4. SCS (succinyl-CoA syntethase) For more info see: https://en.wikipedia.org/wiki/Succinyl_coenzyme_A_synthetase
- LDHA [default]: symbol species_63; initial 0; UniProt P00338 LDHA
- SCS 
deficiency
SUCLG1 [default]: symbol species_64; initial 0; OMIM:245400. DISEASE
- SUCLA2 [default]: symbol species_65; initial 0; UniProt Q9P2R7 SUCLA2
- SUCLG1 [default]: symbol species_66; initial 0; UniProt P53597 SUCLG1. Succinate-CoA ligase alpha-subunit
- LDH5 [default]: symbol species_67; initial 0; EC 1.1.1.27. AKA LDH-5 lactate dehydrogenase 5 (4M); expressed in liver, striated muscle, brain.
- Fumarate [
  Mitochondrial matrix]: symbol species_68; initial 0; CHEBI:18012
- PDH [
  Mitochondrial matrix]: symbol species_69; initial 0; EC 1.2.4.1. AKA pyruvate dehydrogenase
- LDHB [default]: symbol species_70; initial 0; UniProt P07195 LDHB
- pyruvate [
  Mitochondrial matrix]: symbol species_71; initial 0; CHEBI:15361
- LDHA [default]: symbol species_72; initial 0; UniProt P00338 LDHA
- LDHB [default]: symbol species_73; initial 0; UniProt P07195 LDHB
- 2-oxoglutaric aciduria [default]: symbol species_74; initial 0; OMIM:2030740. DISEASE
- SUCLA2 [default]: symbol species_75; initial 0; UniProt Q9P2R7 SUCLA2
- ALT [
  Cytosol]: symbol species_76; initial 0; UniProt P24298 GPT. AKA alanine aminotransferase
- Fumarase 
deficiency [
  Mitochondrial matrix]: symbol species_77; initial 0; OMIM:136850. DISEASE
- LDHB [default]: symbol species_78; initial 0; UniProt P07195 LDHB
- SUCLA2 [default]: symbol species_79; initial 0; UniProt Q9P2R7 SUCLA2
- LDH4 [default]: symbol species_80; initial 0; EC 1.1.1.27. AKA LDH-4 lactate dehydrogenase 4 (1H3M); expressed in kidneys, placenta, pancreas.
- Succinyl coenzyme A [
  Mitochondrial matrix]: symbol species_81; initial 0; CHEBI:15380
- LDHA [default]: symbol species_82; initial 0; UniProt P00338 LDHA
- NDPK [default]: symbol species_83; initial 0; EC 2.7.4.6. Nucleoside diphosphate kinase
- MPC [
  Cytosol]: symbol species_84; initial 0; UniProt Q9Y5U8 MPC1. AKA Mitochondrial pyruvate transport
- LDHA [default]: symbol species_85; initial 0; UniProt P00338 LDHA
- GDP-forming(G-SCS) [default]: symbol species_86; initial 0; EC 6.2.1.4. SCS (succinyl-CoA syntethase) For more info see: https://en.wikipedia.org/wiki/Succinyl_coenzyme_A_synthetase
- PROPIONYLCARNITINE (C3) [default]: symbol species_87; initial 0. a.k.a. 2-methylcitric acid
- Oxaloacetate [
  Mitochondrial matrix]: symbol species_88; initial 0. Not in original drawing, adapted from https://www.wikipathways.org/index.php/Pathway:WP78
- ADP-forming (A-SCS) [default]: symbol species_89; initial 0; EC 6.2.1.5. SCS (succinyl-CoA syntethase) For more info see: https://en.wikipedia.org/wiki/Succinyl_coenzyme_A_synthetase
- cdef3 [default]: symbol species_90; initial 0
- 2-oxoglutaric aciduria:
encephalopathic form [default]: symbol species_91; initial 0; OMIM:2030740. DISEASE
- SUCLG1 [default]: symbol species_92; initial 0; UniProt P53597 SUCLG1
- a7082 [default]: symbol species_93; initial 0
- SUCLG2 [default]: symbol species_94; initial 0; UniProt Q96I99 SUCLG2
- PEPCK [
  Mitochondrial matrix]: symbol species_95; initial 0; GeneID 5106. AKA phosphoenolpyruvate carboxykinase
- LDHA [default]: symbol species_96; initial 0; UniProt P00338 LDHA
- propionyl [default]: symbol species_97; initial 0; CHEBI:26294
- E1-subunit [default]: symbol species_98; initial 0; UniProt Q96HY7 DHTKD1
- bfaa3 [default]: symbol species_99; initial 0
- SUCLG1 [default]: symbol species_100; initial 0; UniProt P53597 SUCLG1. Succinate-CoA ligase alpha-subunit

Reactions
1. ce660 (catalysis): E1-subunit [default] => 2-oxoglutaric aciduria:
'DOOR syndrome" [default]
   Clinically recognisable form of: deafness, onycho-osteodystrophy, thumbs and sensorineural deafness, is related to defect of E1 subunit.
2. d1cb4 (biochemical reaction): Methylmalonyl-CoA [default] => METHYLMALONYL CARNITINE 
ESTER (C4DC) [default]
3. a67f6 (biochemical reaction): propionyl [default] => PROPIONYLCARNITINE (C3) [default]
4. df0eb (biochemical reaction): Succinyl coenzyme A [
  Mitochondrial matrix] + GDP [
  Mitochondrial matrix] => succinate [
  Mitochondrial matrix] + GTP [
  Mitochondrial matrix]
   catalyst: d8c56 [default]
5. abebf (biochemical reaction): succinate [
  Mitochondrial matrix] + GTP [
  Mitochondrial matrix] => Succinyl coenzyme A [
  Mitochondrial matrix] + GDP [
  Mitochondrial matrix]
   catalyst: d8c56 [default]
6. e4d52 (biochemical reaction): Fumarate [
  Mitochondrial matrix] => (S)-malate [
  Mitochondrial matrix] + Fumarase 
deficiency [
  Mitochondrial matrix]
   catalyst: FH [
  Mitochondrial matrix]
7. a8823 (biochemical reaction): pyruvate [
  Mitochondrial matrix] <=> Alanine [
  Mitochondrial matrix]
   catalyst: ALT [
  Mitochondrial matrix]
   PMID 24363178
8. fbd50: LDH4 [default] <=> cab2b [
  Mitochondrial matrix]
9. c3aa8: LDH5 [default] <=> a7cc5 [default]
10. d5b5f: cf198 [default] => c9a67 [default]
   modifier: NDPK [default] (species_0)
   PMID 8016083, PMID 1653609, PMID 11831846
11. c67a2 (catalysis): 2-oxoglutaric aciduria [default] => 2-oxoglutaric aciduria:
encephalopathic form [default]
12. id17f52f73: pyruvate [
  Cytosol] <=> pyruvate [
  Mitochondrial matrix]
   catalyst: MPC [
  Cytosol]
   PMID 24363178, PMID 25748677
13. ff4ef: LDH3 [default] <=> d749c [default]
14. a951c (biochemical reaction): Methylmalonyl-CoA [default] => propionyl [default]
15. b57fd (biochemical reaction): Succinyl coenzyme A [
  Mitochondrial matrix] => Methylmalonyl-CoA [default] + SUCCINYL CARNITINE
ESTER (C4DC) [default]
16. eb734 (biochemical reaction): (S)-malate [
  Mitochondrial matrix] => Oxaloacetate [
  Mitochondrial matrix]
17. a7c6a (catalysis): d8c56 [default] => cdef3 [default]
18. c57d3 (catalysis): citrate [
  Mitochondrial matrix] => alpha-ketoglutarate [
  Mitochondrial matrix]
19. a77e3 (biochemical reaction): propionyl [default] => methylcitrate [default]
20. id201b21d6: LDH1 [default] <=> aab26 [default]
21. acb42 (biochemical reaction): Methylmalonyl-CoA [default] => Succinyl coenzyme A [
  Mitochondrial matrix] + SUCCINYL CARNITINE
ESTER (C4DC) [default]
22. b9ddc (biochemical reaction): propionyl [default] => Methylmalonyl-CoA [default]
23. bad2e (catalysis): E3-subunit [default] => 2-oxoglutaric aciduria [default]
   "[...]In most patient, the E2 subunit could be responsible for the "classic metabolic" presentation of 2-oxoglutaric aciduria" [Chapter 20, book of Blau]
24. ee670 (biochemical reaction): a7082 [default] => mtDNA synthesis [default]
   PMID 8016083, PMID 11831846
25. efbc6 (biochemical reaction): Alanine [
  Cytosol] <=> pyruvate [
  Cytosol]
   catalyst: ALT [
  Cytosol]
   PMID 24363178
26. c7ee2 (biochemical reaction): alpha-ketoglutarate [
  Mitochondrial matrix] => Succinyl coenzyme A [
  Mitochondrial matrix] + 2-oxoglutaric aciduria [default]
   catalyst: bafa6 [default]
27. d3653: LDH2 [default] <=> d8242 [default]
28. be207 (biochemical reaction): Oxaloacetate [
  Mitochondrial matrix] + Acetyl-CoA [
  Mitochondrial matrix] => citrate [
  Mitochondrial matrix]
29. af5ff (catalysis): bfaa3 [default] => cf198 [default]
30. fdbaf (biochemical reaction): pyruvate [
  Mitochondrial matrix] => Oxaloacetate [
  Mitochondrial matrix]
   catalyst: PEPCK [
  Mitochondrial matrix]
   PMID 24363178
31. b093a (biochemical reaction): succinate [
  Mitochondrial matrix] => Fumarate [
  Mitochondrial matrix]
32. fd671 (biochemical reaction): Succinyl coenzyme A [
  Mitochondrial matrix] + ADP [default] => succinate [
  Mitochondrial matrix] + ATP [default]
   catalyst: bfaa3 [default]
33. idc326de55: cdef3 [default] => a7082 [default]
   modifier: NDPK [default] (species_0)
   PMID 8016083, PMID 11831846
34. a7e6c (biochemical reaction): succinate [
  Mitochondrial matrix] + ATP [default] => Succinyl coenzyme A [
  Mitochondrial matrix] + ADP [default]
   catalyst: bfaa3 [default]
35. cb1eb (catalysis): SUCLG1 [default] (species_66) => SCS 
deficiency
SUCLG1 [default]
36. d5dc4 (biochemical reaction): Methylmalonyl-CoA [default] => METHYLMALONIC 
ACID [default]
37. d699a (catalysis): E2-subunit [default] => 2-oxoglutaric aciduria:
encephalopathic form [default]
   Encephalopathic form is related to E2 subunit deficiency
38. c0bb6 (biochemical reaction): pyruvate [
  Cytosol] <=> lactate [
  Cytosol]
   catalysts: LDH [
  Cytosol], cab2b [
  Mitochondrial matrix], aab26 [default], d8242 [default], d749c [default], LDHC [
  Cytosol], a7cc5 [default]
   PMID 24363178
39. cb1bb (biochemical reaction): pyruvate [
  Mitochondrial matrix] => Acetyl-CoA [
  Mitochondrial matrix]
   catalyst: PDH [
  Mitochondrial matrix]
   PMID 24363178
40. idc89af816 (biochemical reaction): c9a67 [default] => mtDNA synthesis [default]
   PMID 8016083, PMID 1653609, PMID 11831846
41. e5f4e (biochemical reaction): propionyl [default] => 3-HYDROXYPROPIONATE [default]

This is WP4236 (SBML model, repository BiGCAT-UM/imd-pathway-curation).

Publication: PMID 24363178

This pathway shows an simplified version of the Krebs cycle (for more details see [https://www.wikipathways.org/index.php/Pathway:WP78] ), with 4 genetic diseases related to it. For succinyl-CoA synthetase deficiencies, relevant metabolic markers are depicted in light green. Patients with a mutation in the SUCLG1 might present a severe (fatal) form of mitochondrial encephalomyopathy.
This pathway was inspired by Chapter 20 of the book of Blau (ISBN 3642403360 (978-3642403361)).
[-:-] Unknown node in line: Comment [-:-] Unknown node in line: Comment [-:-] Unknown node in line: Comment [ARROW:c57d3] Curved connections are not supported. [-:-] Unknown gpml interaction type: mim-translocation [LINE:fbd50] Invalid interaction type. [LINE:d3653] Invalid interaction type. [LINE:ff4ef] Invalid interaction type. [LINE:id17f52f73] Invalid interaction type. [LINE:id201b21d6] Invalid interaction type. [LINE:c3aa8] Invalid interaction type. [BINDING:c7e95] Invalid interaction type as an input to reaction. [ARROW:dfb53] Invalid interaction type "ARROW" as an output from reaction. [ARROW:b4b03] Invalid interaction type "ARROW" as an output from reaction. [BINDING:id8d7c659d] Invalid interaction type as an input to reaction. [Label:ab5e1] Label cannot be part of reaction. Tranforming to Unknown [Label:da7d0] Label cannot be part of reaction. Tranforming to Unknown [Label:a6107] Label cannot be part of reaction. Tranforming to Unknown [Label:d933a] Label cannot be part of reaction. Tranforming to Unknown [Label:ba8f7] Label cannot be part of reaction. Tranforming to Unknown [-:-] Miriam data (PUBMED: 1653609) for d5b5f already exists. Ignoring... [-:-] Miriam data (PUBMED: 8016083) for d5b5f already exists. Ignoring... [-:-] Miriam data (PUBMED: 11831846) for d5b5f already exists. Ignoring... [HeterodimerAssociationReaction:d5b5f] Reaction should contain at least 2 reactants. GraphId: d5b5f [-:-] Miriam data (PUBMED: 8016083) for idc326de55 already exists. Ignoring... [-:-] Miriam data (PUBMED: 11831846) for idc326de55 already exists. Ignoring... [HeterodimerAssociationReaction:idc326de55] Reaction should contain at least 2 reactants. GraphId: idc326de55 [Complex:a2962] Empty element is invalid [Complex:b8f8a] Empty element is invalid [BiopaxReference:a65] Publication type is not supported.